Compound: Sarsaparilloside
KEGG compound C08911

## Properties
  Formula: C57H96O28
  Exact mass: 1228.6088
  Mol weight: 1229.35

## Classification
  Phytochemical compounds > Terpenoids > Steroids > Furostan
  Glycosides > O-glycosides > Saponins > Steroid

## Cross-references
  CAS: 24333-07-1
  PubChem: 11103
  ChEBI: 9038
  KNApSAcK: C00003589
  J-GLOBAL: J16.825D
